The dysregulation of the VLDL1-TG and apoAI metabolism in obese subjects
Kinetic Studies to Elucidate Impaired Metabolism of Triglyceride-rich Lipoproteins in Humans. Martin Adiels, et al. Front Physiol. 2015;6:342. PMC4653309, F4

The dysregulation of the VLDL1-TG and apoAI metabolism in obese subjects. The plasma triglycerides are determined by the balance between synthesis and removal of VLDL1-TG, illustrated by a Synthesis pathway and a Clearance pathway. The Synthesis pathway includes liver fat and total fat mass, the two independent predictors of VLDL1–triglyceride secretion rate. In the Clearance pathway, plasma concentration of the LPL inhibitor apoC-III was tightly linked with plasma TG and catabolism of VLDL1-TG. In addition, apo-CIII was closely related to plasma TG concentration (dotted arrow). This indirect effect of apoC-III on plasma triglycerides is likely explained by effect(s) of apoC-III beyond LPL-independent pathways of triglyceride metabolism (Huard et al., ; Sacks et al., ). Increased plasma triglycerides are associated with increased HDL catabolism (Pont et al., ; Ooi et al., ; Chan et al., ). Thus, increased plasma triglycerides are closely associated with decreased HDL cholest erol (Verges et al., ). Figure modified from Borén et al. (). **p < 0.01; ***p < 0.001.
